Possible Homo sapiens genes, matched automatically to the figure's text: COMP, ID2, IDI2

Caption: Pathway analysis of iron deficiency associated chlorosis. Median log2FC across all statistical approaches are depicted by transcripts bins adjacent to corresponding genes, using MapMan and custom pathway [] as well as mapping files (Additional file and Additional file ). Regulation of genes within relative Comparisons (1–4) are color-coded (red = lower expression in condition 1 vs. 2; green = higher expression in condition 1 vs. 2). Multiple bins next to respective transcripts indicate multiple isoforms. Abbreviations: Fe = Iron; PS = Phytosiderophores; YS1 = yellow stripe 1; YS3 = yellow stripe 3; ST1 = Sulfate transporter 1; SO42- = sulfate; Cys = cysteine; hCys = homo-cysteine; FDH = formate dehydrogenase; DEP = methylthioribulose-1-phosphate dehydratase-enolase-phosphatase; IDI1 = 2-keto-methylthiobutyric-acid forming enzyme; IDI4 = putative aminotransferase catalyzing the synthesis of methionine from 2-keto-methylthiobutyric acid; SAMS = S-adenosyl-methionine synthase; MTN = methylthioadenosine / S-adenosyl homocysteine nucleosidase; MTK = methylthioribose kinase; IDI2 = eukaryotic initiation factor 2B-like methylthioribose-1-phosphate isomerase; NAS = nicotinamine synthase; NAAT = nicotianamine amino-transferase; DMAS = 2’-deoxymugineicacid synthase; APT = Adenosin phosphoribosyltransferase; VIT1 = vacuolar iron transporter 1; NRAMP3 = natural resistance associated macrophage protein 3; Regulation = GRMZM2G057413 (homology to OsIRO2 and GRMZM2G350312 homology to OsIRO3 and AtPYE).
Paper: Ups and downs of a transcriptional landscape shape iron deficiency associated chlorosis of the maize inbreds B73 and Mo17. Claude Urbany, et al. BMC Plant Biol. 2013;13:213-213. PMC3881016, F5
Pathway figure: Pathway analysis of iron deficiency associated chlorosis
